PK4
Plasmodium berghei, iPTMnet

Note: the organism is that of the substrates

Substrates (phosphorylation sites) (2):
- eIF2alpha: S59 (UniProt); PMID 20584882
- PK4: T2436 (UniProt); PMID 29241041
